blasticidin S biosynthesis (MetaCyc pathway; reactions matched in BKMS-react)

1. 5'-CMP + H2O = cytosine + ribose 5-phosphate
   enzyme: pyrimidine-5'-nucleotide nucleosidase (EC 3.2.2.10) [Escherichia coli K-12 ppnN]
   note: natural substrates
   ids: KEGG R00510; MetaCyc RXN-14065; BRENDA BS94787
2. UDP-alpha-D-glucuronate + cytosine = cytosyl-beta-D-glucuronate + UDP + H+
   enzyme:  (EC 2.4.1)
   note: natural substrates
   ids: MetaCyc RXN-15927
3. cytosyl-beta-D-glucuronate + oxidized electron carrier = cytosyl-4'-dehydro-beta-D-glucuronate + reduced two electron carrier
   enzyme:  (EC 1.1)
   note: natural substrates, generic
   ids: MetaCyc RXN-15928
4. cytosyl-4'-dehydro-beta-D-glucuronate + aminated amino group donor = cytosyl-4'-amino-beta-D-glucuronate + deaminated amino group donor
   enzyme:  (EC 2.6.1)
   note: natural substrates, generic
   ids: MetaCyc RXN-15929
5. S-adenosyl-L-methionine + L-leucyl-demethyl-blasticidin S = L-leucyl-blasticidin S + S-adenosyl-L-homocysteine + H+
   enzyme:  (EC 2.1.1)
   note: natural substrates
   ids: MetaCyc RXN-15936
6. L-arginine = (3S)-beta-arginine
   enzyme:  (EC 5.4.3)
   note: natural substrates
   ids: MetaCyc RXN-15939
7. cytosyl-4'-amino-beta-D-glucuronate = cytosinine
   enzyme: no enzyme assigned
   note: natural substrates
   ids: MetaCyc RXN-15930
8. L-leucyl-blasticidin S + H2O = L-leucine + blasticidin S
   enzyme:  (EC 3.4.13)
   note: natural substrates
   ids: MetaCyc RXN-15935
9. (3S)-beta-arginine + cytosinine + ATP = demethylblasticidin S + ADP + phosphate + H+
   enzyme:  (EC 6.3.2)
   note: natural substrates
   ids: MetaCyc RXN-15938
10. demethylblasticidin S + L-leucine + ATP = L-leucyl-demethyl-blasticidin S + ADP + phosphate + H+
   enzyme:  (EC 6.3.2)
   note: natural substrates
   ids: MetaCyc RXN-15937
Gene names in square brackets are Swiss-Prot proteins with that EC number.